Schematic outline of the intracellular signalization in the retinohypothalamic tract
Blind Spot for Sedentarism: Redefining the Diseasome of Physical Inactivity in View of Circadian System and the Irisin/BDNF Axis. Judit Zsuga, et al. Front Neurol. 2018;9:818. PMC6176117, Figure 3

Schematic outline of the intracellular signalization in the retinohypothalamic tract. Presynaptically, BDNF can increase glutamate and PACAP content of synaptic vesicles and facilitates their release. Postsynaptically, BDNF phosphorylates the NMDA receptor, increasing its number and the opening probability of the channel. BDNF furthermore enhances PACAP release. PAC1 receptor activation activates CREB via the cAMP-protein kinase A pathway. NMDA receptor activation leads to ras activation directly and indirectly by increasing intracellular calcium. Ras in turn activates ERK that on one hand activates CREB, and on the other phosphorylates BMAL1. In addition, BMAL1 is regulated by the NAMPT-SIRT1, PGC-1α cycle. Peripheral signals may further influence these complex interactions. For example, BHB induces PGC-1α that in turn induces irisin expression. Irisin's influence on BDNF expression and release is hypothetical in the SCN, however it was described in other brain areas. Hence, in the present article, we propose that peripheral signals (BHB, irisin etc.) liberated in response to non-photic environmental signals may modulate the permissive effect of BDNF. The link between irisin and BDNF in the SCN is hypothetical. BDNF: brain-derived neurotrophic factor; PACAP: pituitary adenylate cyclase-activating polypeptide; NMDA, N-methyl-D-aspartic acid; PAC1, pituitary adenylate cyclase-activating polypeptide type 1 receptor; CREB, cAMP response element-binding protein; cAMP, cyclic adenosine monophosphate; ERK, extracellular signal–related kinase; BMAL1, brain and muscle ARNT-like protein 1; NAMPT, nicotinamide phosphoribosyltransferase; SIRT1, sirtuin 1; PGC-1α, peroxisome proliferator-activated receptor γ coactivator 1α; BHB, β-hydroxybutyrate; SCN, suprachiasmatic nucleus.

Automatic matches of the figure's words to Homo sapiens gene names (unchecked): BDNF, CAT, BMAL1, SIRT1, PER1
